Sexual behavior, decreased leads to Decreased, Reproductive Success
Key event relationship 1499, AOP-Wiki
Upstream event: Sexual behavior, decreased
Downstream event: Decreased, Reproductive Success

Part of:
- Inhibition of CYP7B activity leads to decreased reproductive success via decreased sexual behavior (AOP 219)